RHEA:22116: luteolin-7-O-diglucuronide 4'-O-glucuronosyltransferase

Enzyme classification: EC 2.4.1.191, luteolin-7-O-diglucuronide 4'-O-glucuronosyltransferase
Equation: luteolin 7-O-[(beta-D-glucuronosyl)-(1->2)-(beta-D-glucuronide)] + UDP-alpha-D-glucuronate = luteolin 7-O-[(beta-D-glucuronosyl)-(1->2)-(beta-D-glucuronide)] 4'-O-beta-D-glucuronide + UDP + H(+)
Left side:
- luteolin 7-O-[(beta-D-glucuronosyl)-(1->2)-(beta-D-glucuronide)] [luteolin 7-O-[(β-D-glucosiduronate)-(1→2)-(β-D-glucosiduronate)](3−)]: CHEBI:77989; formula C27H23O18, charge -3; SMILES O=C([O-])[C@H]1O[C@@H](O[C@H]2[C@H](Oc3cc([O-])c4c(=O)cc(-c5ccc(O)c(O)c5)oc4c3)O[C@H](C(=O)[O-])[C@@H](O)[C@@H]2O)[C@H](O)[C@@H](O)[C@@H]1O
- UDP-alpha-D-glucuronate [UDP-α-D-glucuronate(3−)]: CHEBI:58052; formula C15H19N2O18P2, charge -3; SMILES O=C([O-])[C@H]1O[C@H](OP(=O)([O-])OP(=O)([O-])OC[C@H]2O[C@@H](n3ccc(=O)[nH]c3=O)[C@H](O)[C@@H]2O)[C@H](O)[C@@H](O)[C@@H]1O
Right side:
- luteolin 7-O-[(beta-D-glucuronosyl)-(1->2)-(beta-D-glucuronide)] 4'-O-beta-D-glucuronide [luteolin 7-O-[(β-D-glucosyluronate)-(1→2)-(β-D-glucosiduronate)] 4'-O-β-D-glucosiduronate(4−)]: CHEBI:77825; formula C33H30O24, charge -4; SMILES O=C([O-])[C@H]1O[C@@H](Oc2ccc(-c3cc(=O)c4c([O-])cc(O[C@@H]5O[C@H](C(=O)[O-])[C@@H](O)[C@H](O)[C@H]5O[C@@H]5O[C@H](C(=O)[O-])[C@@H](O)[C@H](O)[C@H]5O)cc4o3)cc2O)[C@H](O)[C@@H](O)[C@@H]1O
- UDP [UDP(3−)]: CHEBI:58223; formula C9H11N2O12P2, charge -3; SMILES O=c1ccn([C@@H]2O[C@H](COP(=O)([O-])OP(=O)([O-])[O-])[C@@H](O)[C@H]2O)c(=O)[nH]1
- H(+) [hydron]: CHEBI:15378; formula H, charge 1; SMILES [H+]
Reaction SMILES (left to right): O=C1C=C(C2=CC=C(O)C(O)=C2)OC2=C1C([O-])=CC(O[C@@H]1O[C@H](C(=O)[O-])[C@@H](O)[C@H](O)[C@H]1O[C@@H]1O[C@H](C(=O)[O-])[C@@H](O)[C@H](O)[C@H]1O)=C2.O=C1C=CN([C@@H]2O[C@H](COP(=O)([O-])OP(=O)([O-])O[C@H]3O[C@H](C(=O)[O-])[C@@H](O)[C@H](O)[C@H]3O)[C@@H](O)[C@H]2O)C(=O)N1>>O=C1C=C(C2=CC=C(O[C@@H]3O[C@H](C(=O)[O-])[C@@H](O)[C@H](O)[C@H]3O)C(O)=C2)OC2=C1C([O-])=CC(O[C@@H]1O[C@H](C(=O)[O-])[C@@H](O)[C@H](O)[C@H]1O[C@@H]1O[C@H](C(=O)[O-])[C@@H](O)[C@H](O)[C@H]1O)=C2.O=C1C=CN([C@@H]2O[C@H](COP(=O)([O-])OP(=O)([O-])[O-])[C@@H](O)[C@H]2O)C(=O)N1.[H+]
Status: approved, chemically balanced.
Gene Ontology function: GO:0047247 luteolin-7-O-diglucuronide 4'-O-glucuronosyltransferase activity
Cross-references: MetaCyc 2.4.1.191-RXN; KEGG R06828
Comment: Published in: Schulz, M. and Weissenbock, G. 3 specific UDP-glucuronate-flavone-glucuronosyl-transferases from primary leaves of Secale cereale. Phytochemistry, 27, (1988) 1261-1267.
Specific form of: alcohol glucuronate acceptor + UDP-alpha-D-glucuronate = a beta-D-glucuronoside + UDP + H(+) (RHEA:63692)
